Organism: Homo sapiens
EC: 2.7.11.1
General function: Involved in protein kinase activity
Specific function: Stress-activated kinase involved in tolerance to glucose starvation. Induces cell-cell detachment by increasing F-actin conversion to G-actin. Expression is induced by CD95 or TNF-alpha, via NF-kappa-B. Protects cells from CD95-mediated apoptosis and is required for the increased motility and invasiveness of CD95- activated tumor cells
Domains: Pkinase (PF00069)

## Associated metabolites
Magnesium; Adenosine triphosphate; ADP

## Gene Ontology
Function: protein serine/threonine kinase activity; protein kinase activity; adenyl ribonucleotide binding; binding; adenyl nucleotide binding; catalytic activity; purine nucleoside binding; nucleoside binding; kinase activity; atp binding; transferase activity, transferring phosphorus-containing groups; transferase activity
Process: metabolic process; protein amino acid phosphorylation; phosphorylation; phosphate metabolic process; phosphorus metabolic process; cellular metabolic process

## References
PMID 14702039, PMID 15489334, PMID 19369195, PMID 11230166, PMID 17344846, PMID 14976552, PMID 14575707, PMID 15345718

Protein: NUAK family SNF1-like kinase 2 (gene NUAK2, UniProt Q9H093, HMDBP08773, locus 1q32.1); also called SNARK, SNF1/AMP kinase-related kinase